MNXR187362: maackiain 6a-hydroxylase

Reaction: (+)-maackiain + Reduced flavin + O2 = Flavin + (+)-6a-hydroxymaackiain + H2O
Not balanced or not checked.
Compounds:
- (+)-maackiain (MNXM4889; chebi:73030), C16H12O5, charge 0, SMILES OC1=CC2=C(C=C1)[C@H]1OC3=CC4=C(C=C3[C@H]1CO2)OCO4
- Reduced flavin (MNXM728242; seedM:cpd21035), C12H11N4O2*, charge 0, SMILES [*]N1C2=CC(C)=C(C)C=C2NC2C(=O)NC(=O)N=C21
- O2 (MNXM735438; chebi:15379), O2, charge 0, SMILES O=O
- Flavin (MNXM729101; seedM:cpd11630), C12H9N4O2*, charge 0, SMILES [*]N1C2=CC(C)=C(C)C=C2N=C2C(=O)NC(=O)N=C21
- (+)-6a-hydroxymaackiain (MNXM97173; chebi:43129), C16H12O6, charge 0, SMILES OC1=CC2=C(C=C1)[C@H]1OC3=C(C=C4OCOC4=C3)[C@@]1(O)CO2
- H2O (WATER; mnx:WATER), H2O, charge 0, SMILES [H]O[H]

The same reaction in each source database:
- ModelSEED rxn47277 (maackiain 6a-hydroxylase): O2 + (+)-Maackiain + Reduced flavin = H2O + H+ + Flavin + (+)-6a-Hydroxymaackiain
